EC 1.1.1.206: tropinone reductase I (BRENDA) (part 1 of 3)
Synonyms: BaTRI, dehydrogenase, tropine, DnTR1, DsTRI, EC 1.1.1.293, More, TR-I, TR1, TRI, Tri2, tropine biosynthetic tropinone reductase, Tropine dehydrogenase, tropine-forming reductase, tropine-forming tropinone reductase, tropinone reductase, tropinone reductase I, tropinone reductase II, tropinone reductase-I, tropinone reductase-I 2, WcTR-I, WsTR-I, WsTR-I protein
KEGG pathways: Biosynthesis of secondary metabolites; Tropane, piperidine and pyridine alkaloid biosynthesis
MetaCyc pathways: calystegine biosynthesis; superpathway of hyoscyamine (atropine) and scopolamine biosynthesis; tropane alkaloids biosynthesis

Protein:
- Datura stramonium, Atropa acuminata, Atropa belladonna, Duboisia hopwoodii, Duboisia leichhardtii, Hyoscyamus albus, Hyoscyamus bohemicus, Hyoscyamus canariensis, Hyoscyamus muticus, Hyoscyamus pusillus, no activity in Brassica campestris, no activity in Browallia americana, no activity in Calystegia sepium, no activity in Nicotiana tabacum, no activity in Physalis alkekengi, Physalis edulis, Physalis philadelphica, Physochlaina orientalis, Hyoscyamus niger, Duboisia myoporoides, Scopolia atropoides, Hyoscyamus senecionis, Hyoscyamus muticus Cairo [Koelen 1982, Nakajima 1994, Nakajima 1999, Boswell 1999, Hashimoto 1992, Nakajima 1998, Rocha 2002, Richter 2005, Draeger 2006, Dehghan 2013, Dehghan 2017]
- AT3; Pseudomonas sp., Pseudomonas sp. AT3 [Bartholomew 1995]
- and strain Hn11; Hyoscyamus niger, Hyoscyamus niger Hn [Hashimoto 1992]
- candida x aurea hybrid; Brugmansia sp. [Boswell 1999]
- gene trI; Solanum dulcamara [Freydank 2008]
- var. bipinnatisectus; Hyoscyamus senecionis [Dehghan 2017]
- A0A088MI02 (formerly Datura arborea); Brugmansia arborea [Qiang 2016]
- A0A482P6A8; Brugmansia arborea [Qiang 2019]
- B2L2W8; Anisodus acutangulus [Kai 2009]
- B2L2W8 (isoform tropinone reductase I); Anisodus acutangulus [Kai 2011, Kai 2012]
- L7QI79; Withania coagulans [Kushwaha 2013a]
- TR (A7DY56); Cochlearia officinalis [Brock 2008]
- TR1 (P50162); Datura stramonium [Qiang 2016]
- TR1 (P50162) (TRI; gene TR1); Datura stramonium [Richter 2005]
- TRI (H9BQR7); Dendrobium nobile [Cheng 2013, Chen 2013]
- TRI (Q9AR59) (cv. Desiree); Solanum tuberosum [Kuester 2017]
- TRI (R4QQK2); Anisodus luridus [Zhao 2017]
- U5PUZ1 (cv. NMITLI-118); Withania somnifera [Kushwaha 2013b]

Natural substrates and products:
- the bifunctional enzyme of Cochlearia officinalis is not stereospecific, in contrast to the Solanaceae species, and catalyzes both tropinone reductase reactions, a tyrosine residue in the active site of Cochlearia officinalis TR is responsible for binding and orientation of tropinone, overview; Cochlearia officinalis [Brock 2008]
- the enzyme TR-I has a wide substrate specificity but does not cover the substrates of other well-known plant SDR related to menthol metabolism; Withania coagulans [Kushwaha 2013a]
- tropinone feeding experiments; Solanum tuberosum [Kuester 2017]
- tropine + NADP+ <=> tropinone + NADPH (last step in biosynthesis of tropine); Datura stramonium [Koelen 1982]
- tropine + NADP+ <=> tropinone + NADPH (role in the pathway for tropine catabolism); Pseudomonas sp., Pseudomonas sp. AT3 [Bartholomew 1995]
- tropine + NADP+ <=> tropinone + NADPH + H+; Przewalskia tangutica [Wu 2019]
- tropinone + NADPH + H+ -> pseudotropine + NADP+ (tropinone reductase II); Hyoscyamus muticus, Hyoscyamus senecionis [Dehghan 2013]
- tropinone + NADPH + H+ -> tropine + NADP+ (reaction of tropinone reductase I, EC 1.1.1.206, tropane alkaloid biosynthesis, overview; product: leading to formation of tropane alkaloids); Cochlearia officinalis [Brock 2008]
- tropinone + NADPH + H+ -> tropine + NADP+ (tropine is the precursor of the tropane alkaloids hyoscyamine and scopolamine); Atropa belladonna, Datura stramonium, Duboisia myoporoides, Duboisia leichhardtii, Hyoscyamus muticus, Scopolia atropoides [Richter 2005, Draeger 2006]
- tropinone + NADPH + H+ <=> tropine + NADP+; Dendrobium nobile, Brugmansia arborea, Datura stramonium, Withania somnifera [Cheng 2013, Chen 2013, Qiang 2016, Kushwaha 2013b]
- tropinone + NADPH + H+ <=> tropine + NADP+ (Solanum tuberosum tropinone reductase I reduces tropinone in vivo); Solanum tuberosum [Kuester 2017]
- tropinone + NADPH + H+ <=> tropine + NADP+ (preferred substrate); Withania coagulans [Kushwaha 2013a]
- tropinone + NADPH + H+ <=> tropine + NADP+ (the enzyme is involved in tropane alkaloid biosynthesis, e.g. of (S)-hyoscyamine, overview); Solanum dulcamara [Freydank 2008]
- tropinone + NADPH + H+ <=> tropine + NADP+ (the reaction direction of tropinone reduction is predominantly operational in planta); Withania coagulans [Kushwaha 2013a]
- tropinone + NADPH + H+ <=> tropine + NADP+ (tropine is the precursor of the tropane alkaloids hyoscyamine and scopolamine); Datura stramonium, Hyoscyamus niger [Draeger 2006]
- tropinone + NADPH + H+; comment, then products: direction of biosynthesis tropine + NADP+; Przewalskia tangutica [Wu 2019]

Substrates and products:
- TLC and GC-MS analysis of substrates and products. The enzyme also shows comparatively efficient catalysis of NADPH-dependent reduction of cyclic ketones 3-methylcyclohexanone and N-methylpiperidine, substrate specificity, overview. No activity with 1-methyl-2-pyrrolidone; Withania somnifera [Kushwaha 2013b]
- at pH 6.4, the non-ionizable substrate 4-methylcyclohexanone is uncharged, whereas the nitrogen-containing substrates tropinone and 3-quinuclidinone are positively charged. Enzyme BaTRI exhibits significantly higher apparent affinity for 4-methylcyclohexanone than tropinone and 3-quinuclidinone, of which only the deprotonated fractions can be bound by BaTRI; Brugmansia arborea [Qiang 2016]
- no activity by TR-I with 1-methyl-2-pyrrolidone; Withania coagulans [Kushwaha 2013a]
- no activity with 3-methyl-cyclohexanone; Datura stramonium [Draeger 2006]
- no activity with N-propyl-4-pieridinone and 4-tetrahydro-thiopyranone; Hyoscyamus niger [Draeger 2006]
- significant increase of tropane alkaloids after TRI single gene transformation in Anisodus acutangulus; Anisodus acutangulus [Kai 2009]
- the enzyme shows broad substrate specificity, several synthetic ketones are accepted as substrates, with higher affinity and faster enzymatic turnover than observed for tropinone, overview; Cochlearia officinalis [Brock 2008]
- wide substrate specificity, overview. No activity with 1-methyl-2-pyrrolidone. The reverse reaction of tropine oxidation is highly specific and none of the tested alcohols can be oxidized with either NADP+ or NAD+ as cofactor; Withania coagulans [Kushwaha 2013a]
- 1-methylpyrrolidine + NADPH + H+ -> ? + NADP+; Withania coagulans [Kushwaha 2013a]
- 1-propyl-4-piperidone + NADPH + H+ -> 1-propylpiperidin-4-ol + NADP+ (low activity); Withania somnifera [Kushwaha 2013b]
- 1-propyl-4-piperidone + NADPH + H+ -> ? + NADP+; Withania coagulans [Kushwaha 2013a]
- 2-pyrrolidone + NADPH + H+ -> 2-hydroxypyrrolidine + NADP+ (very low activity); Withania somnifera [Kushwaha 2013b]
- 2-pyrrolidone + NADPH + H+ -> ? + NADP+; Withania coagulans [Kushwaha 2013a]
- 3-methyl-cyclohexanone + NADPH -> 3-methylcyclohexanol + NADP+ (85% of the reaction velocity with tropinone); Hyoscyamus niger [Draeger 2006]
- 3-methylcyclohexanone + NADPH + H+ -> 3-methylcyclohexanol + NADP+; Withania coagulans, Withania somnifera [Kushwaha 2013a, Kushwaha 2013b]
- 3-methylcyclohexanone + NADPH + H+ -> ? + NADP+; Withania coagulans [Kushwaha 2013a]
- 3-methylcyclohexanone + NADPH -> 3-methylcyclohexanol + NADP+; Datura stramonium, Brugmansia sp., Hyoscyamus niger, Hyoscyamus niger Hn [Boswell 1999, Hashimoto 1992]
- 3-quinuclidinone + NADPH + H+ -> quinuclidin-3-ol + NADP+; Datura stramonium, Brugmansia sp., Hyoscyamus niger [Boswell 1999, Hashimoto 1992]
- 3-quinuclidinone + NADPH + H+ <=> 1-azabicyclo[2.2.2]octan-3-ol + NADP+; Dendrobium nobile, Brugmansia arborea, Datura stramonium [Cheng 2013, Chen 2013, Qiang 2016]
- 4-chlor-1-methylpiperidine + NADPH + H+ -> ? + NADP+; Withania coagulans [Kushwaha 2013a]
- 4-chloro-1-methylpiperidine + NADPH + H+ -> ? + NADP+ (moderate activity); Withania somnifera [Kushwaha 2013b]
- 4-ethylcyclohexanone + NADPH + H+ -> 4-ethylcyclohexanol + NADP+; Withania coagulans [Kushwaha 2013a]
- 4-ethylcyclohexanone + NADPH + H+ -> 4-ethylcyclohexanol + NADP+ (low activity); Withania somnifera [Kushwaha 2013b]
- 4-ethylcyclohexanone + NADPH -> 4-ethylcyclohexanol + NADP+; Datura stramonium, Brugmansia sp., Datura stramonium cv. D15/5, Hyoscyamus niger, Hyoscyamus niger Hn [Boswell 1999, Hashimoto 1992]
- 4-ethylcyclohexanone + NADPH -> 4-ethylcyclohexanol + NADP+ (107% of the reaction velocity with tropinone); Hyoscyamus niger [Draeger 2006]
- 4-ethylcyclohexanone + NADPH -> 4-ethylcyclohexanol + NADP+ (41% of the reaction velocity with tropinone); Datura stramonium [Draeger 2006]
- 4-methylcyclohexanone + NADPH + H+ -> 4-methylcyclohexanol + NADP+; Withania coagulans [Kushwaha 2013a]
- 4-methylcyclohexanone + NADPH + H+ -> 4-methylcyclohexanol + NADP+ (low activity); Withania somnifera [Kushwaha 2013b]
- 4-methylcyclohexanone + NADPH + H+ <=> 4-methylcyclohexanol + NADP+; Dendrobium nobile, Brugmansia arborea, Datura stramonium [Cheng 2013, Chen 2013, Qiang 2016]
- 4-methylcyclohexanone + NADPH -> 4-methylcyclohexanol + NADP+; Datura stramonium, Brugmansia sp., Datura stramonium cv. D15/5, Hyoscyamus niger, Hyoscyamus niger Hn [Boswell 1999, Hashimoto 1992]
- 4-piperidone + NADPH + H+ -> 4-hydroxypiperidin + NADP+ (very low activity); Withania somnifera [Kushwaha 2013b]
- 4-piperidone + NADPH + H+ -> ? + NADP+; Withania coagulans [Kushwaha 2013a]
- 4-tetrahydro-thiopyranone + NADPH -> ? (83% of the reaction velocity with tropinone); Datura stramonium [Draeger 2006]
- 7-hydroxytropinone + NADPH -> 7-hydroxytropan-3-ol + NADP+; Datura stramonium, Brugmansia sp. [Boswell 1999]
- 8-thiabicyclo(3,2,1)octane-3-one + NADPH -> 8-thiabicyclo(3,2,1)octane-3-ol + NADP+; Hyoscyamus niger [Hashimoto 1992]
- 8-thiabicyclo[3.2.1]octan-3-one + NADPH -> ? (35% of the reaction velocity with tropinone); Datura stramonium [Draeger 2006]
- 8-thiabicyclo[3.2.1]octan-3-one + NADPH -> ? (40% of the reaction velocity with tropinone); Hyoscyamus niger [Draeger 2006]
- exo-6-hydroxytropinone + NADPH + H+ -> ? + NADP+; Withania coagulans [Kushwaha 2013a]
- exo-6-hydroxytropinone + NADPH + H+ -> ? + NADP+ (low activity); Withania somnifera [Kushwaha 2013b]
- N-(2-fluoroethyl)nortropinone + NADPH -> N-(2-fluoroethyl)nortropan-3-ol + NADP+; Datura stramonium, Brugmansia sp. [Boswell 1999]
- N-isopropylnortropinone + NADPH -> N-isopropylnortropan-3-ol + NADP+; Datura stramonium, Brugmansia sp. [Boswell 1999]
- N-methyl-4-piperidinone + NADPH + H+ -> N-methyl-1-piperidinol + NADP+ (13% of the reaction velocity with tropinone); Hyoscyamus niger [Draeger 2006]
- N-methyl-4-piperidinone + NADPH -> N-methyl-1-piperidinol + NADP+ (180% of the reaction velocity with tropinone); Datura stramonium [Draeger 2006]
- N-methyl-4-piperidone + NADPH + H+ -> 1-methylpiperidin-4-ol + NADP+ (low activity); Withania somnifera [Kushwaha 2013b]
- N-methyl-4-piperidone + NADPH + H+ -> ? + NADP+; Withania coagulans [Kushwaha 2013a]
- N-methyl-4-piperidone + NADPH -> 1-methylpiperidin-4-ol + NADP+; Datura stramonium, Brugmansia sp., Datura stramonium cv. D15/5, Hyoscyamus niger, Hyoscyamus niger Hn [Boswell 1999, Hashimoto 1992]
- N-methylpiperidine + NADPH + H+ -> ? + NADP+; Withania coagulans, Withania somnifera [Kushwaha 2013a, Kushwaha 2013b]
- N-propyl-4-piperidinone + NADPH -> N-propylpiperidinol + NADP+ (78% of the reaction velocity with tropinone); Datura stramonium [Draeger 2006]
- N-propyl-4-piperidone + NADPH -> 1-propylpiperidin-4-ol + NADP+; Datura stramonium [Nakajima 1994]
- nortropine + NADP+ -> nortropinone + NADPH; Datura stramonium, Pseudomonas sp., Pseudomonas sp. AT3, Datura stramonium cv. D15/5 [Koelen 1982, Bartholomew 1995, Boswell 1999]
- nortropine + NADP+ <=> nortropinone + NADPH; Brugmansia sp. [Boswell 1999]
- quinuclidinone + NADPH -> ? (136% of the reaction velocity with tropinone); Hyoscyamus niger [Draeger 2006]
- quinuclidinone + NADPH -> ? (80% of the reaction velocity with tropinone); Datura stramonium [Draeger 2006]
- scopine + NADP+ -> scopinone + NADPH; Datura stramonium [Koelen 1982]
- tetrahydro-4H-thiopyran-4-one + NADPH + H+ -> ? + NADP+; Withania coagulans [Kushwaha 2013a]
- tetrahydro-4H-thiopyran-4-one + NADPH + H+ -> ? + NADP+ (moderate activity); Withania somnifera [Kushwaha 2013b]
- tropine + NADP+ -> tropinone + NADPH; Datura stramonium [Nakajima 1994, Nakajima 1998]
- tropine + NADP+ <=> tropinone + NADPH; Datura stramonium, Pseudomonas sp., Pseudomonas sp. AT3, Brugmansia sp., Datura stramonium cv. D15/5, Hyoscyamus niger, Hyoscyamus niger Hn [Koelen 1982, Bartholomew 1995, Boswell 1999, Hashimoto 1992]
- tropine + NADP+ <=> tropinone + NADPH + H+; Brugmansia arborea, Datura stramonium, Przewalskia tangutica [Qiang 2016, Wu 2019, Qiang 2019]
- tropine + NADP+ <=> tropinone + NADPH + H+ (catalytic kinetics of the enzyme favour the forward reaction, tropine formation); Withania somnifera [Kushwaha 2013b]
- tropine + NADP+ <=> tropinone + NADPH + H+ (in vitro reaction kinetics show that the enzyme predominantly favours the reverse reaction); Withania coagulans [Kushwaha 2013a]
- tropinone + NADH + H+ <=> tropine + NAD+; Hyoscyamus niger [Hashimoto 1992]
- tropinone + NADPH + H+ -> tropine + NADP+; Atropa belladonna, Datura stramonium, Duboisia myoporoides, Duboisia leichhardtii, Hyoscyamus muticus, Scopolia atropoides, Przewalskia tangutica, Anisodus luridus [Richter 2005, Draeger 2006, Wu 2019, Zhao 2017]
- tropinone + NADPH + H+ -> tropine + NADP+ (reaction of tropinone reductase I, EC 1.1.1.206); Cochlearia officinalis [Brock 2008]
- tropinone + NADPH + H+ <=> tropine + NADP+; Datura stramonium, Hyoscyamus niger, Solanum dulcamara, Solanum tuberosum, Brugmansia arborea [Draeger 2006, Freydank 2008, Kuester 2017, Qiang 2019]
- tropinone + NADPH + H+ <=> tropine + NADP+ (best substrate); Withania coagulans [Kushwaha 2013a]
- tropinone + NADPH + H+ <=> tropine + NADP+ (the in vitro reaction kinetics predominantly favour the reaction direction of tropinone reduction); Withania coagulans [Kushwaha 2013a]
- tropinone + NADPH + H+ direction of biosynthesis; products: tropine + NADP+; Przewalskia tangutica [Wu 2019]
- tropinone + NADPH + H+ stereospecific reduction of the 3-carbonyl group of tropinone to hydroxyl group (tropine) with distinct stereospecific configuration, product identification by GC-MS analysis; products: tropine + NADP+; Przewalskia tangutica [Wu 2019]

Cofactors:
- no activity with NAD+; Pseudomonas sp. [Bartholomew 1995]
- the enzyme has absolute specificity for NADPH/NADP+. The affinity of the enzyme for NADPH is much higher than for NADP+ compared to NADPH; Withania coagulans [Kushwaha 2013a]
- NADH (lower affinity than with NADPH); Hyoscyamus niger [Hashimoto 1992]
- NADP+; Datura stramonium, Pseudomonas sp., Solanum dulcamara, Withania coagulans, Dendrobium nobile, Brugmansia arborea, Solanum tuberosum, Withania somnifera, Przewalskia tangutica [Koelen 1982, Bartholomew 1995, Freydank 2008, Kushwaha 2013a, Cheng 2013, Chen 2013, Qiang 2016, Kuester 2017, Kushwaha 2013b, Wu 2019]
- NADPH; Datura stramonium, Hyoscyamus niger, Atropa belladonna, Duboisia myoporoides, Duboisia leichhardtii, Hyoscyamus muticus, Scopolia atropoides, Solanum dulcamara, Withania coagulans, Hyoscyamus senecionis, Dendrobium nobile, Brugmansia arborea, Solanum tuberosum, Withania somnifera [Koelen 1982, Hashimoto 1992, Richter 2005, Draeger 2006, Freydank 2008, Kushwaha 2013a, Dehghan 2013, Cheng 2013, Chen 2013, Qiang 2016, Kuester 2017, Kushwaha 2013b]
- NADPH the enzyme has a NADPH-binding site with a typical sequence characterized by the GXXXGXG motif; Przewalskia tangutica [Wu 2019]

Metals and ions:
- except slight enhancement of enzyme activity by Mg2+ and Na+, none of the following cations, Mn2+, Li+, NH4+, Mg2+, Na+, and Co2+, 5 mM each, affects the activity significantly; Withania somnifera [Kushwaha 2013b]
- Mg2+ (slightly activating); Withania somnifera [Kushwaha 2013b]
- Na+ (slightly activating); Withania somnifera [Kushwaha 2013b]

Activators (+):
- methyl jasmonate can enhance expression of TRI, with weak effect for TRI. TRI is induced weakly in all tissues; Anisodus acutangulus [Kai 2009]

Inhibitors (-):
- not inhibited by EDTA and iodoacetamide; Hyoscyamus niger [Hashimoto 1992]
- 8-thiabicyclo(3,2,1)octane-3-one (complete inhibition at 4 mM); Hyoscyamus niger [Hashimoto 1992]
- Ca2+ (0-15% inactivation at 1 mM); Hyoscyamus niger [Hashimoto 1992]
- Cd2+ (26-43% inactivation at 1 mM); Hyoscyamus niger [Hashimoto 1992]
- Co2+ (0-15% inactivation at 1 mM); Hyoscyamus niger [Hashimoto 1992]
- Cu2+ (99% inactivation at 1 mM); Hyoscyamus niger [Hashimoto 1992]
- diethyl dicarbonate (complete inhibition at 0.1 mM); Hyoscyamus niger [Hashimoto 1992]
- Fe2+ (0-15% inactivation at 1 mM); Hyoscyamus niger [Hashimoto 1992]
- Fe3+ (0-15% inactivation at 1 mM); Hyoscyamus niger [Hashimoto 1992]
- Hg2+ (99% inactivation at 1 mM); Hyoscyamus niger [Hashimoto 1992]
- K+ (slight inhibitory effect at 5 mM); Withania coagulans [Kushwaha 2013a]
- Li+ (0-15% inactivation at 1 mM); Hyoscyamus niger [Hashimoto 1992]
- Li+ (slight inhibitory effect at 5 mM); Withania coagulans [Kushwaha 2013a]
- methyl jasmonate (inhibits expression of TRI in hairy roots); Anisodus acutangulus [Kai 2009]
- Mg2+ (0-15% inactivation at 1 mM); Hyoscyamus niger [Hashimoto 1992]
- Mn2+ (0-15% inactivation at 1 mM); Hyoscyamus niger [Hashimoto 1992]
- Na+ (slight inhibitory effect at 5 mM); Withania coagulans [Kushwaha 2013a]
- NH4+ (slight inhibitory effect at 5 mM); Withania coagulans [Kushwaha 2013a]
- Ni2+ (0-15% inactivation at 1 mM); Hyoscyamus niger [Hashimoto 1992]
- p-chloromercuribenzoate (strong inhibition at 0.1 and 1.0 mM); Hyoscyamus niger [Hashimoto 1992]
- p-hydroxymercuribenzoate (14% inhibition at 0.01 mM, 56% inhibition at 0.1 mM, 100% inhibition at 1.0 mM); Datura stramonium [Koelen 1982]
- Zn2+ (0-15% inactivation at 1 mM); Hyoscyamus niger [Hashimoto 1992]

KM:
- Michaelis-Menten kinetics; Dendrobium nobile, Brugmansia arborea, Withania somnifera [Chen 2013, Qiang 2016, Kushwaha 2013b]
- MichaelisMenten kinetics; Datura stramonium [Qiang 2016]
- the in vitro reaction kinetics predominantly favour the reaction direction of tropinone reduction, Michaelis-Menten kinetics; Withania coagulans [Kushwaha 2013a]
- 0.00043 mM for NADPH (recombinant enzyme, pH 6.7, 30°C); Withania somnifera [Kushwaha 2013b]
- 0.001 mM for 4-methylcyclohexanone; Hyoscyamus niger [Hashimoto 1992]
- 0.003 mM for 4-ethylcyclohexanone; Hyoscyamus niger [Hashimoto 1992]
- 0.003 mM for 8-thiabicyclo(3,2,1)octane-3-one; Hyoscyamus niger [Hashimoto 1992]
- 0.004 mM for 3-methylcyclohexanone; Hyoscyamus niger [Hashimoto 1992]
- 0.006 mM for Tropine; Pseudomonas sp. [Bartholomew 1995]
- 0.011 mM for NADPH; Hyoscyamus niger [Hashimoto 1992]
- 0.0113 mM for NADPH; Hyoscyamus niger [Draeger 2006]
- 0.013 mM for NADP+; Datura stramonium [Koelen 1982]
- 0.023 mM for NADPH; Datura stramonium [Koelen 1982]
- 0.0415 mM for NADP+; Hyoscyamus niger [Draeger 2006]
- 0.042 mM for NADP+; Hyoscyamus niger [Hashimoto 1992]
- 0.048 mM for NADP+; Pseudomonas sp. [Bartholomew 1995]
- 0.058 mM for NADPH; Datura stramonium [Draeger 2006]
- 0.073 mM for nortropine; Pseudomonas sp. [Bartholomew 1995]
- 0.0962 mM for NADP+ (recombinant enzyme, pH 6.7, 30°C); Withania somnifera [Kushwaha 2013b]
- 0.105 mM for NADP+; Datura stramonium [Draeger 2006]
- 0.126 mM for NADPH (pH 6.6, 30°C, recombinant enzyme); Withania coagulans [Kushwaha 2013a]
- 0.127 mM for NADPH (pH 6.6, 30°C, recombinant His-tagged enzyme); Withania coagulans [Kushwaha 2013a]
- 0.167 mM for 3-quinuclidinone (pH 8.0, 25°C, recombinant His-tagged enzyme); Dendrobium nobile [Chen 2013]
- 0.188 mM for Tropine (pH 9.6, temperature not specified in the publication); Brugmansia arborea [Qiang 2019]
- 0.208 mM for NADP+ (pH 6.6, 30°C, recombinant His-tagged enzyme); Withania coagulans [Kushwaha 2013a]
- 0.208 mM for NADP+ (pH 6.6, 30°C, recombinant enzyme); Withania coagulans [Kushwaha 2013a]
- 0.21 mM for tropinone (pH 6.4, temperature not specified in the publication); Brugmansia arborea [Qiang 2019]
- 0.231 mM for N-Methyl-4-piperidone; Hyoscyamus niger [Hashimoto 1992]
- 0.34 mM for Tropine (pH 9.6, 22°C); Datura stramonium [Qiang 2016]
- 0.46 mM for 4-methylcyclohexanone (pH 6.4, 22°C, recombinant His-tagged enzyme); Brugmansia arborea [Qiang 2016]
- 0.56 mM for Tropine (pH 9.6, 22°C, recombinant His-tagged enzyme); Brugmansia arborea [Qiang 2016]
- 0.77 mM for Tropine; Datura stramonium [Koelen 1982]
- 0.775 mM for tropinone (pH 5.9); Datura stramonium [Draeger 2006]
- 0.83 mM for tropinone; Datura stramonium [Koelen 1982]
- 0.91 mM for Scopine; Datura stramonium [Koelen 1982]
- 1.01 mM for tropinone; Hyoscyamus niger [Hashimoto 1992]
- 1.01 mM for tropinone (pH 5.9); Hyoscyamus niger [Draeger 2006]
- 1.27 mM for tropinone (recombinant enzyme, pH 6.7, 30°C); Withania somnifera [Kushwaha 2013b]
- 1.3 mM for tropinone (pH 6.4); Datura stramonium [Draeger 2006]
- 1.451 mM for tropinone (pH 6.6, 30°C, recombinant His-tagged enzyme); Withania coagulans [Kushwaha 2013a]
- 1.451 mM for tropinone (pH 6.6, 30°C, recombinant enzyme); Withania coagulans [Kushwaha 2013a]
- 1.74 mM for N-methylpiperidine (recombinant enzyme, pH 6.7, 30°C); Withania somnifera [Kushwaha 2013b]
- 1.81 mM for 3-quinuclidinone; Hyoscyamus niger [Hashimoto 1992]
- 10 mM for NADH; Hyoscyamus niger [Hashimoto 1992]
- 114.9 mM for Tropine (recombinant enzyme, pH 6.7, 30°C); Withania somnifera [Kushwaha 2013b]
- 2 mM for nortropine; Datura stramonium [Koelen 1982]
- 2.11 mM for 3-methylcyclohexanone (recombinant enzyme, pH 6.7, 30°C); Withania somnifera [Kushwaha 2013b]
- 2.6 mM for Tropine; Hyoscyamus niger [Hashimoto 1992]
- 2.65 mM for tropinone (pH 6.4, 22°C, recombinant His-tagged enzyme); Brugmansia arborea [Qiang 2016]
- 26.31 mM for Tropine (pH 6.6, 30°C, recombinant His-tagged enzyme); Withania coagulans [Kushwaha 2013a]
- 26.31 mM for Tropine (pH 6.6, 30°C, recombinant enzyme); Withania coagulans [Kushwaha 2013a]
- 3.03 mM for Nortropinone; Datura stramonium [Koelen 1982]
- 4.18 mM for tropinone (pH 6.4, 22°C); Datura stramonium [Qiang 2016]
- 40.9 mM for tropinone (30°C, pH 6.4); Anisodus luridus [Zhao 2017]
- 5.17 mM for 3-quinuclidinone (pH 9.6, 22°C, recombinant His-tagged enzyme); Brugmansia arborea [Qiang 2016]
- 5.61 mM for tropinone (pH 8.0, 25°C, recombinant His-tagged enzyme); Dendrobium nobile [Chen 2013]
- 8.71 mM for 4-methylcyclohexanone (pH 8.0, 25°C, recombinant His-tagged enzyme); Dendrobium nobile [Chen 2013]

kcat:
- 0.54 s-1 for 3-quinuclidinone (pH 9.6, 22°C, recombinant His-tagged enzyme); Brugmansia arborea [Qiang 2016]
- 0.54 s-1 for NADP+ (recombinant enzyme, pH 6.7, 30°C); Withania somnifera [Kushwaha 2013b]
- 0.98 s-1 for tropinone (30°C, pH 6.4); Anisodus luridus [Zhao 2017]
- 1.67 s-1 for Tropine (recombinant enzyme, pH 6.7, 30°C); Withania somnifera [Kushwaha 2013b]
- 1.87 s-1 for Tropine (pH 6.6, 30°C, recombinant His-tagged enzyme); Withania coagulans [Kushwaha 2013a]
- 1.87 s-1 for Tropine (pH 6.6, 30°C, recombinant enzyme); Withania coagulans [Kushwaha 2013a]
- 16.74 s-1 for tropinone (pH 6.6, 30°C, recombinant His-tagged enzyme); Withania coagulans [Kushwaha 2013a]
- 16.74 s-1 for tropinone (pH 6.6, 30°C, recombinant enzyme); Withania coagulans [Kushwaha 2013a]
- 2.4 s-1 for tropinone (pH 6.4, 22°C); Datura stramonium [Qiang 2016]
- 2.93 s-1 for tropinone (pH 6.4, 22°C, recombinant His-tagged enzyme); Brugmansia arborea [Qiang 2016]
- 2.94 s-1 for NADP+ (pH 6.6, 30°C, recombinant His-tagged enzyme); Withania coagulans [Kushwaha 2013a]
- 2.94 s-1 for NADP+ (pH 6.6, 30°C, recombinant enzyme); Withania coagulans [Kushwaha 2013a]
- 25.6 s-1 for tropinone (pH 7.0); Datura stramonium [Draeger 2006]
- 3.3 s-1 for Tropine (pH 9.6, 22°C); Datura stramonium [Qiang 2016]
- 33.34 s-1 for NADPH (recombinant enzyme, pH 6.7, 30°C); Withania somnifera [Kushwaha 2013b]
- 4.67 s-1 for 4-methylcyclohexanone (pH 6.4, 22°C, recombinant His-tagged enzyme); Brugmansia arborea [Qiang 2016]
- 5.69 s-1 for Tropine (pH 9.6, 22°C, recombinant His-tagged enzyme); Brugmansia arborea [Qiang 2016]
- 6.76 s-1 for NADPH (pH 6.6, 30°C, recombinant His-tagged enzyme); Withania coagulans [Kushwaha 2013a]
- 6.76 s-1 for NADPH (pH 6.6, 30°C, recombinant enzyme); Withania coagulans [Kushwaha 2013a]
- 8.97 s-1 for 3-methylcyclohexanone (recombinant enzyme, pH 6.7, 30°C); Withania somnifera [Kushwaha 2013b]
- 9.23 s-1 for N-methylpiperidine (recombinant enzyme, pH 6.7, 30°C); Withania somnifera [Kushwaha 2013b]
- 9.51 s-1 for tropinone (recombinant enzyme, pH 6.7, 30°C); Withania somnifera [Kushwaha 2013b]

kcat/KM:
- 0.00094 mM-1 s-1 for tropinone (pH 8.0, 25°C, recombinant His-tagged enzyme); Dendrobium nobile [Chen 2013]
- 0.0032 mM-1 s-1 for 4-methylcyclohexanone (pH 8.0, 25°C, recombinant His-tagged enzyme); Dendrobium nobile [Chen 2013]
- 0.014 mM-1 s-1 for Tropine (recombinant enzyme, pH 6.7, 30°C); Withania somnifera [Kushwaha 2013b]
- 0.024 mM-1 s-1 for tropinone (30°C, pH 6.4); Anisodus luridus [Zhao 2017]
- 0.071 mM-1 s-1 for Tropine (pH 6.6, 30°C, recombinant His-tagged enzyme); Withania coagulans [Kushwaha 2013a]
- 0.071 mM-1 s-1 for Tropine (pH 6.6, 30°C, recombinant enzyme); Withania coagulans [Kushwaha 2013a]
- 0.1045 mM-1 s-1 for 3-quinuclidinone (pH 9.6, 22°C, recombinant His-tagged enzyme); Brugmansia arborea [Qiang 2016]
- 0.559 mM-1 s-1 for NADP+ (recombinant enzyme, pH 6.7, 30°C); Withania somnifera [Kushwaha 2013b]
- 0.574 mM-1 s-1 for tropinone (pH 6.4, 22°C); Datura stramonium [Qiang 2016]
- 1.106 mM-1 s-1 for tropinone (pH 6.4, 22°C, recombinant His-tagged enzyme); Brugmansia arborea [Qiang 2016]
- 10.15 mM-1 s-1 for 4-methylcyclohexanone (pH 6.4, 22°C, recombinant His-tagged enzyme); Brugmansia arborea [Qiang 2016]
- 10.16 mM-1 s-1 for Tropine (pH 9.6, 22°C, recombinant His-tagged enzyme); Brugmansia arborea [Qiang 2016]
- 11.53 mM-1 s-1 for tropinone (pH 6.6, 30°C, recombinant His-tagged enzyme); Withania coagulans [Kushwaha 2013a]
- 11.53 mM-1 s-1 for tropinone (pH 6.6, 30°C, recombinant enzyme); Withania coagulans [Kushwaha 2013a]
- 14 mM-1 s-1 for NADP+ (pH 6.6, 30°C, recombinant His-tagged enzyme); Withania coagulans [Kushwaha 2013a]
- 14 mM-1 s-1 for NADP+ (pH 6.6, 30°C, recombinant enzyme); Withania coagulans [Kushwaha 2013a]
- 22.18 mM-1 s-1 for 3-quinuclidinone (pH 8.0, 25°C, recombinant His-tagged enzyme); Dendrobium nobile [Chen 2013]
- 4.38 mM-1 s-1 for N-methylpiperidine (recombinant enzyme, pH 6.7, 30°C); Withania somnifera [Kushwaha 2013b]
- 5.17 mM-1 s-1 for 3-methylcyclohexanone (recombinant enzyme, pH 6.7, 30°C); Withania somnifera [Kushwaha 2013b]
- 53 mM-1 s-1 for NADPH (pH 6.6, 30°C, recombinant His-tagged enzyme); Withania coagulans [Kushwaha 2013a]
- 53 mM-1 s-1 for NADPH (pH 6.6, 30°C, recombinant enzyme); Withania coagulans [Kushwaha 2013a]
- 7.49 mM-1 s-1 for tropinone (recombinant enzyme, pH 6.7, 30°C); Withania somnifera [Kushwaha 2013b]
- 77540 mM-1 s-1 for NADPH (recombinant enzyme, pH 6.7, 30°C); Withania somnifera [Kushwaha 2013b]
- 9.706 mM-1 s-1 for Tropine (pH 9.6, 22°C); Datura stramonium [Qiang 2016]

References:
[Koelen 1982] Koelen, K.J.; Gross, G.G. Partial purification and properties of tropine dehydrogenase from root cultures of Datura stramonium (1982), J. Med. Plant Res., 44, 227-230.
[Nakajima 1994] Nakajima, K.; Hashimoto, T.; Yamada, Y. Opposite stereospecificity of two tropinone reductases is conferred by the substrate-binding sites (1994), J. Biol. Chem., 269, 11695-11698.
[Bartholomew 1995] Bartholomew, B.A.; Smith, M.J.; Long, M.T.; Darcy, P.J.; Trudgill P.W.; Hopper, K.J. Tropine dehydrogenase: purification, some properties and an evaluation of its role in the bacterial metabolism of tropine (1995), Biochem. J., 307, 603-608.
[Nakajima 1999] Nakajima, K.; Kato, H.; Oda, J.; Yamada, Y.; Hashimoto, T. Site-directed mutagenesis of putative substrate-binding residues reveals a mechanism controlling the different stereospecificities of two tropinone reductases (1999), J. Biol. Chem., 274, 16563-16568.
[Boswell 1999] Boswell, H.D.; Drไger, B.; McLauchlan W.R.; Portsteffen, A.; Robins D.J.; Robins R.J.; Walton, N.J. Specificities of the enzymes of N-alkyltropane biosynthesis in Brugmansia and Datura (1999), Phytochemistry, 52, 871-878.
[Hashimoto 1992] Hashimoto, T.; Nakajima, K.; Ongena, G.; Yamada, Y. Two tropinone reductases with distinct stereospecificities from cultured roots of Hyoscyamus niger (1992), Plant Physiol., 100, 836-845.
[Nakajima 1998] Nakajima, K.; Yamashita, A.; Akama, H.; Nakatsu, T.; Kato, H.; Hashimoto, T.; Oda, J.; Yamada, Y. Crystal structures of two tropinone reductases: Different reaction stereospecificities in the same protein fold (1998), Proc. Natl. Acad. Sci. USA, 95, 4876-4881.
[Rocha 2002] Rocha, P.; Stenzel, O.; Parr, A.; Walton, N.; Christou, P.; Drager, B.; Leech, M.J. Functional expression of tropinone reductase I (trI) and hyoscyamine-6beta-hydroxylase (h6h) from Hyoscyamus niger in Nicotiana tabacum (2002), Plant Sci., 162, 905-913.
[Richter 2005] Richter, U.; Rothe, G.; Fabian, A.K.; Rahfeld, B.; Drager, B. Overexpression of tropinone reductases alters alkaloid composition in Atropa belladonna root cultures (2005), J. Exp. Bot., 56, 645-652.
[Draeger 2006] Draeger, B. Tropinone reductases, enzymes at the branch point of tropane alkaloid metabolism (2006), Phytochemistry, 67, 327-337.
[Brock 2008] Brock, A.; Brandt, W.; Draeger, B. The functional divergence of short-chain dehydrogenases involved in tropinone reduction (2008), Plant J., 54, 388-401.
[Freydank 2008] Freydank, A.C.; Brandt, W.; Draeger, B. Protein structure modeling indicates hexahistidine-tag interference with enzyme activity (2008), Proteins, 72, 173-183.
[Kai 2009] Kai, G.; Li, L.; Jiang, Y.; Yan, X.; Zhang, Y.; Lu, X.; Liao, P.; Chen, J. Molecular cloning, characterization of two tropinone reductases in Anisodus acutangulus and enhancement of tropane alkaloids production in AaTRI-transformed hairy roots (2009), Biotechnol. Appl. Biochem., 54, :177-186.
[Kai 2011] Kai, G.; Yang, S.; Luo, X.; Zhou, W.; Fu, X.; Zhang, A.; Zhang, Y.; Xiao, J. Co-expression of AaPMT and AaTRI effectively enhances the yields of tropane alkaloids in Anisodus acutangulus hairy roots (2011), BMC Biotechnol., 11, 43.
[Kushwaha 2013a] Kushwaha, A.K.; Sangwan, N.S.; Tripathi, S.; Sangwan, R.S. Molecular cloning and catalytic characterization of a recombinant tropine biosynthetic tropinone reductase from Withania coagulans leaf (2013), Gene, 516, 238-247.
[Kai 2012] Kai, G.; Zhang, A.; Guo, Y.; Li, L.; Cui, L.; Luo, X.; Liu, C.; Xiao, J. Enhancing the production of tropane alkaloids in transgenic Anisodus acutangulus hairy root cultures by over-expressing tropinone reductase I and hyoscyamine-6beta-hydroxylase (2012), Mol. Biosyst., 8, 2883-2890.
[Dehghan 2013] Dehghan, E.; Shahriari Ahmadi, F.; Ghotbi Ravandi, E.; Reed, D.W.; Covello, P.S.; Bahrami, A.R. An atypical pattern of accumulation of scopolamine and other tropane alkaloids and expression of alkaloid pathway genes in Hyoscyamus senecionis (2013), Plant Physiol. Biochem., 70C, 188-194.
[Cheng 2013] Cheng, X.; Chen, W.; Zhou, Z.; Liu, J.; Wang, H. Functional characterization of a novel tropinone reductase-like gene in Dendrobium nobile Lindl (2013), J. Plant Physiol., 170, 958-964.
[Chen 2013] Chen, W.; Cheng, X.; Zhou, Z.; Liu, J.; Wang, H. Molecular cloning and characterization of a tropinone reductase from Dendrobium nobile Lindl (2013), Mol. Biol. Rep., 40, 1145-1154.
[Qiang 2016] Qiang, W.; Xia, K.; Zhang, Q.; Zeng, J.; Huang, Y.; Yang, C.; Chen, M.; Liu, X.; Lan, X.; Liao, Z. Functional characterisation of a tropine-forming reductase gene from Brugmansia arborea, a woody plant species producing tropane alkaloids (2016), Phytochemistry, 127, 12-22.
[Kuester 2017] Kuester, N.; Rosahl, S.; Draeger, B. Potato plants with genetically engineered tropane alkaloid precursors (2017), Planta, 245, 355-365.
[Kushwaha 2013b] Kushwaha, A.K.; Sangwan, N.S.; Trivedi, P.K.; Negi, A.S.; Misra, L.; Sangwan, R.S. Tropine forming tropinone reductase gene from Withania somnifera (Ashwagandha): biochemical characteristics of the recombinant enzyme and novel physiological overtones of tissue-wide gene expression patterns (2013), PLoS ONE, 8, e74777.
[Wu 2019] Wu, N.; Jian, D.; Xiang, M.; Chen, M.; Lan, X.; Liao, Z.; Liu, X. Biochemical characterization reveals the functional divergence of two tropinone reductases from Przewalskia tangutica (2019), Biotechnol. Appl. Biochem., 66, 597-606 .
[Zhao 2017] Zhao, K.; Zeng, J.; Zhao, T.; Zhang, H.; Qiu, F.; Yang, C.; Zeng, L.; Liu, X.; Chen, M.; Lan, X.; Liao, Z. Enhancing tropane alkaloid production based on the functional identification of tropine-forming reductase in Scopolia lurida, a tibetan medicinal plant (2017), Front. Plant Sci., 8, 1745 .
[Qiang 2019] Qiang, W.; Xia, K.; Zhao, X.; Fu, W.; Man, J.; Zhang, M. Cloning and enzymatic function characterization of a novel tropinone reductase I (DaTRI 2) in Datura arborea (2019), Yao Xue Xue Bao, 54, 574-581 .
[Dehghan 2017] Dehghan, E.; Reed, D.W.; Covello, P.S.; Hasanpour, Z.; Palazon, J.; Oksman-Caldentey, K.M.; Ahmadi, F.S. Genetically engineered hairy root cultures of Hyoscyamus senecionis and H. muticus ploidy as a promising parameter in the metabolic engineering of tropane alkaloids (2017), Plant Cell Rep., 36, 1615-1626 .